# BICD2 mutation
KEGG variant 23299v1, Homo sapiens
Type: Loss of function
Gene: BICD2  BICD cargo adaptor 2

Variations:
mutations; OmimVar: 609797

Networks:
Cytoskeleton in neurons (nt06541)

Diseases:
Spinal muscular atrophy (H00455)

References:
Koboldt DC et al. The Genotypic and Phenotypic Spectrum of BICD2 Variants in Spinal Muscular Atrophy. Ann Neurol 87:487-496 (2020) doi:10.1002/ana.25704
